MNXR137760: (3R)-3-Hydroxyoctadecanoyl-[acyl-carrier-protein]:NADP+ oxidoreductase

Reaction: NADP(+) (MNXM5) + (3R)-3-Hydroxyoctadecanoyl-[acyl-carrier protein] (MNXM9418) = 3-Oxostearoyl-[acp] (MNXM725970) + NADPH (MNXM738702)
Not balanced or not checked.

The same reaction in each source database:
- ModelSEED rxn13844 ((3R)-3-Hydroxyoctadecanoyl-[acyl-carrier-protein]:NADP+ oxidoreductase; HODR8): NADPH + H+ + 3-Oxostearoyl-[acp] = NADP + (3R)-3-Hydroxyoctadecanoyl-[acyl-carrier protein]
